EC 1.5.1.30: flavin reductase (NADPH) (BRENDA) (part 1 of 3)
Synonyms: alkanesulfonate FMN reductase, ArsH, azoreductase, AZRü, Biliverdin-IX beta-reductase, CysJ, flavin oxidoreductase, flavin reductase, flavin reductase 1, flavin reductase Nr1, flavin reductase P, FLR, FR1, Frb, Frd188, frd2, fre, Fre oxidoreductase, Fre-1, FRG/FRaseI, FRGvf, FRP, FRPvh, GHBP, Green heme binding protein, HpaC, ipa-43d, More, NAD(P)H-dependent H2O2-forming flavin reductase, NADPH-dependant FMN reductase, NADPH-dependent diaphorase, NADPH-flavin oxidoreductase, NADPH-flavin reductase, NADPH-FMN oxidoreductase, NADPH-FMN reductase, NADPH-nitrofurazone reductase, NADPH-specific flavin reductase, NADPH:FAD oxidoreductase, NADPH:flavin oxidoreductase, NADPH:FMN oxidoreductase, NfrA1, nitro/flavin reductase, non-luminescent-bacterial NfsA/Frp-type enzyme, SsuE, TVAG_517010
BRENDA pathways: flavin biosynthesis; vitamin B12 metabolism
KEGG pathways: Biosynthesis of secondary metabolites; Biosynthesis of type II polyketide products; Riboflavin metabolism
MetaCyc pathways: 5,6-dimethylbenzimidazole biosynthesis I (aerobic); bacterial bioluminescence; dibenzothiophene desulfurization; menaquinol-4 biosynthesis II; two-component alkanesulfonate monooxygenase

Protein:
- Homo sapiens, Aliivibrio fischeri, Entamoeba histolytica, Entamoeba histolytica NIH:200, Vibrio harveyi, Vibrio harveyi MAV / ATCC 33843, Streptomyces viridifaciens, Cereibacter sphaeroides, Cereibacter sphaeroides AS1.1737, Escherichia coli, Bacillus subtilis, Bacillus subtilis WU-S2B, Bos taurus, Bacillus subtilis ISW 1214, Corynebacterium crenatum, Corynebacterium crenatum SYPA5-5, Microcebus murinus [Yubisui 1979, Tang 2001, Lo 1980, Lei 1994, Tanner 1996, Liu 1997, Parry 1997, Wang 2000, Lei 2005, Low 2003, Li 2006a, Li 2006b, Liu 2007, Jawanda 2008a, Jawanda 2008b, Tu 2008, Campbell 2009, Takahashi 2009, Yubisui 1987, Shalloe 1996, Chung 2012, Haynes 2011, Kozmin 2010, Zenno 1998b, Man 2016]
- further papers [Duff 2020]
- 2a strain 2457T; Shigella flexneri [Vorontsov 2007]
- D1; Rhodococcus erythropolis, Rhodococcus erythropolis D1 [Matsubara 2001]
- ISW 1214.; Bacillus subtilis [Zenno 1998a]
- New Zealand white rabbits, ca. 1.5 kg each; Oryctolagus cuniculus [Mack 1995]
- enzyme SsuE is part of alkanesulfonate monooxygenase system, together with a monooxygenase enzyme SsuD; Escherichia coli [Gao 2005a, Gao 2005b]
- enzyme additionally has azoreductase activity; Bacillus subtilis [Deller 2006]
- gene fre-1; Caenorhabditis elegans [Kwasnicka 2003]
- stain 7; Sulfurisphaera tokodaii, Sulfurisphaera tokodaii 7 [Okai 2006]
- A0A4M3JL10; Streptococcus pneumoniae [Morozov 2018]
- BLVRB (P30043); Homo sapiens [Chikuba 1994, Mancuso 2021, Li 2018, Redzic 2021, Duff 2020, Paukovich 2018]
- BLVRB (P30043) (bifunctional enzyme biliverdin reductase/flavin reductase (NADPH)); Homo sapiens [Cunningham 2000]
- fre (P43129); Photorhabdus luminescens [Deeva 2019]
- luxG (B2XS34), fre (P43126); Vibrio harveyi [Deeva 2019]
- NDOR1 (Q9UHB4) (gene fre-1); Homo sapiens [Kwasnicka 2003]
- TVAG_517010 (A2GH85); Trichomonas vaginalis, Trichomonas vaginalis G3 [Leitsch 2014]

Reaction and mechanism:
- reduced riboflavin + NADP+ = riboflavin + NADPH + H+ (FRP:luciferase coupled reaction can utilize reduced flavin by both free diffusion and direct transfer); Vibrio harveyi [Li 2006a]
- reduced riboflavin + NADP+ = riboflavin + NADPH + H+ (bi-bi ternary mechanism, i.e. both FMN and NADPH must bind to the active site before catalysis can occur); Bacillus subtilis [Deller 2006]
- reduced riboflavin + NADP+ = riboflavin + NADPH + H+ (binding of FMN by apoenzyme is noncooperative, exothermic and primarily enthalpy driven with significant conformational changes in enzyme upon binding. The kinetically deduced ping-pong mechanism is supported by measurement of binding affinities of the oxidized and reduced FMN cofoactors); Vibrio harveyi [Li 2006b]
- reduced riboflavin + NADP+ = riboflavin + NADPH + H+ (catalytic mechanism); Vibrio harveyi [Low 2003]
- reduced riboflavin + NADP+ = riboflavin + NADPH + H+ (ping-pong mechanism); Aliivibrio fischeri, Vibrio harveyi [Tu 2008]
- reduced riboflavin + NADP+ = riboflavin + NADPH + H+ (single-enzyme kinetic assay, SsuE follows ordered sequential mechanism with NADPH as the first substrate to bind and NADP+ as the last product to leave. In presence of monooxygenase SsuD and octanesulfonate mechanism is altered to rapid equilibrium ordered mechanism, and Km-value for FMN increases 10fold); Escherichia coli [Gao 2005a]
- reduced riboflavin + NADP+ = riboflavin + NADPH + H+ (the enzyme catalysis obeys the ping-pong Bi-Bi kinetic mechanism with substrate FMN as well as substrate nitrofurazone, but upon coupling with the bioluminescent reaction of luciferase, it changes to the sequential mechanism); Bacillus subtilis [Zenno 1998b]
- reduced riboflavin + NADP+ = riboflavin + NADPH + H+ (the nicotinamide of NAD+ stacks the isoalloxazine ring of FMN so that NADH can directly transfer hydride. The bound NADP+ also has a compact conformation but is bound in a reverse direction, which is not suitable for hydride transfer); Sulfurisphaera tokodaii [Okai 2006]

Natural substrates and products:
- FR is a relevant source of hydrogen peroxide but superoxide radical anions are a minor by-product of the reaction; Trichomonas vaginalis, Trichomonas vaginalis G3 [Leitsch 2014]
- enzyme transfers reduced riboflavin 5'-phosphate to luciferase by direct channeling in vitro and in vivo, formation of donor-acceptor enzyme complex; Vibrio harveyi [Low 2003]
- FAD + NAD(P)H <=> FADH2 + NAD(P)+; Corynebacterium crenatum, Corynebacterium crenatum SYPA5-5 [Man 2016]
- FAD + NADPH + H+ -> FADH2 + NADP+; Vibrio harveyi, Photorhabdus luminescens [Deeva 2019]
- FAD + NADPH + H+ -> reduced FAD + NADP+; Bacillus subtilis, Bacillus subtilis ISW 1214 [Zenno 1998b]
- FAD + NADPH + H+ <=> FADH2 + NADP+; Streptococcus pneumoniae [Morozov 2018]
- FMN + NAD(P)H <=> FMNH2 + NAD(P)+; Corynebacterium crenatum, Corynebacterium crenatum SYPA5-5 [Man 2016]
- FMN + NADH + H+ -> FMNH2 + NAD+; Escherichia coli, Bacillus subtilis, Bacillus subtilis WU-S2B [Campbell 2009, Takahashi 2009]
- FMN + NADPH + H+ -> FMNH2 + NADP+; Vibrio harveyi, Photorhabdus luminescens [Deeva 2019]
- FMN + NADPH + H+ -> FMNH2 + NADP+ (203% activity compared to NAD+); Bacillus subtilis, Bacillus subtilis WU-S2B [Takahashi 2009]
- FMN + NADPH + H+ -> reduced FMN + NADP+; Bacillus subtilis, Bacillus subtilis ISW 1214 [Zenno 1998b]
- FMN + NADPH -> FMNH2 + NADP+ + H+; Escherichia coli [Campbell 2009]
- FMNH2 + NADP+ <=> FMN + NADPH + H+; Trichomonas vaginalis, Trichomonas vaginalis G3 [Leitsch 2014]
- lumiflavin + NADPH + H+ -> reduced lumiflavin + NADP+; Bacillus subtilis, Bacillus subtilis ISW 1214 [Zenno 1998b]
- riboflavin + NADPH + H+ -> reduced riboflavin + NADP+; Bacillus subtilis, Bacillus subtilis ISW 1214, Vibrio harveyi, Photorhabdus luminescens [Zenno 1998b, Deeva 2019]
- riboflavin + NADPH -> reduced riboflavin + NADP+; Aliivibrio fischeri, Entamoeba histolytica, Entamoeba histolytica NIH:200, Vibrio harveyi, Streptomyces viridifaciens [Tang 2001, Lo 1980, Liu 1997, Parry 1997, Low 2003]

Substrates and products:
- bifunctional enzyme flavin reductase (NADPH)/biliverdin-IXbeta reductase; Bos taurus [Shalloe 1996]
- enzyme additionally has azoreductase activity cleaving the -N=N- bond in azo dyes; Bacillus subtilis [Deller 2006]
- no catalytic activity is detected with NADH; Shigella flexneri [Vorontsov 2007]
- prefers NADPH over NADH; Cereibacter sphaeroides, Cereibacter sphaeroides AS1.1737 [Liu 2007]
- significant reduction of NADP+ by rFlaR refolded in the presence Fe2+. Fe2+ is the electron donor in the rFlaR-NADP+ reductase activity; Streptococcus pneumoniae [Morozov 2018]
- the enzyme is also active with FMN and NADH, cf. EC 1.5.1.36; Corynebacterium crenatum, Corynebacterium crenatum SYPA5-5 [Man 2016]
- the enzyme reduces both nitrofurazone and FMN effectively, it is bifunctional as flavin reductase and nitroreductase. Two different FMN molecules are involved in the FMN reduction process: FMN tightly associated to the enzyme as prosthetic group and FMN as a substrate. The enzyme is also active with FAD, riboflavin, and lumiflavin, the two latter give the highest activity; Bacillus subtilis, Bacillus subtilis ISW 1214 [Zenno 1998b]
- 1,3-dinitrobenzene + NADH + H+ -> ? + NAD+ (10.6% activity compared to FMN); Bacillus subtilis [Takahashi 2009]
- 1,4-benzoquinone + NADH + H+ -> 1,4-benzoquinol + NAD+ (18.6% activity compared to FMN); Bacillus subtilis [Takahashi 2009]
- 2 ferricyanide + NADH -> 2 ferrocyanide + NAD+ + H+ (15.4% activity compared to FMN); Bacillus subtilis, Bacillus subtilis WU-S2B [Takahashi 2009]
- 2 ferricytochrome c + NADH -> 2 ferrocytochrome c + NAD+ + H+ (8.48% activity compared to FMN); Bacillus subtilis, Bacillus subtilis WU-S2B [Takahashi 2009]
- 3-nitrophenol + NADH + H+ -> ? + NAD+ (8.95% activity compared to FMN); Bacillus subtilis [Takahashi 2009]
- 4-nitroacetophenone + NADH + H+ -> ? + NAD+ (17.9% activity compared to FMN); Bacillus subtilis [Takahashi 2009]
- 4-nitroaniline + NADH + H+ -> ? + NAD+ (4.91% activity compared to FMN); Bacillus subtilis [Takahashi 2009]
- 4-nitrobenzoate + NADH + H+ -> ? + NAD+ (21.2% activity compared to FMN); Bacillus subtilis [Takahashi 2009]
- 4-nitrophenol + NADH + H+ -> ? + NAD+ (8.07% activity compared to FMN); Bacillus subtilis [Takahashi 2009]
- 4-nitrotoluene + NADH + H+ -> ? + NAD+ (8.83% activity compared to FMN); Bacillus subtilis [Takahashi 2009]
- FAD + NADH + H+ -> FADH2 + NAD+ (58.1% activity compared to FMN); Bacillus subtilis [Takahashi 2009]
- FAD + NADPH + H+ -> FADH2 + NADP+; Homo sapiens, Microcebus murinus [Cunningham 2000, Duff 2020]
- FAD + NADPH + H+ -> FADH2 + NADP+ (specific activity for the reduction of oxidized riboflavin, FMN and FAD is similar); Homo sapiens [Yubisui 1987]
- FAD + NADPH + H+ -> FADH2 + NADP+ (the enzyme (BLVRB) binds its coenzyme NADPH 500fold more tightly than its substrate FAD); Homo sapiens [Paukovich 2018]
- FAD + NADPH -> FADH2 + NADP+; Aliivibrio fischeri, Entamoeba histolytica, Entamoeba histolytica NIH:200, Streptomyces viridifaciens, Escherichia coli [Tang 2001, Lo 1980, Parry 1997, Haynes 2011]
- FAD + NADPH <=> FADH2 + NADP+; Corynebacterium crenatum, Corynebacterium crenatum SYPA5-5 [Man 2016]
- FMN + NAD(P)H <=> FMNH2 + NAD(P)+; Aliivibrio fischeri [Tu 2008]
- FMN + NADH -> FMNH2 + NAD+; Cereibacter sphaeroides, Cereibacter sphaeroides AS1.1737 [Liu 2007]
- FMN + NADH -> FMNH2 + NADP+ (preference for NADPH over NADH, rate of reduction is 80 times faster with NADPH); Bacillus subtilis [Deller 2006]
- FMN + NADPH + H+ -> FMNH2 + NADP+; Homo sapiens, Escherichia coli, Vibrio harveyi [Yubisui 1979, Campbell 2009, Cunningham 2000, Chung 2012, Li 2018]
- FMN + NADPH + H+ -> FMNH2 + NADP+ (specific activity for the reduction of oxidized riboflavin, FMN and FAD is similar); Homo sapiens [Yubisui 1987]
- FMN + NADPH -> FMNH2 + NADP+; Aliivibrio fischeri, Entamoeba histolytica, Entamoeba histolytica NIH:200, Vibrio harveyi, Vibrio harveyi MAV / ATCC 33843, Streptomyces viridifaciens, Bacillus subtilis, Rhodococcus erythropolis, Rhodococcus erythropolis D1, Escherichia coli, Cereibacter sphaeroides, Cereibacter sphaeroides AS1.1737 [Tang 2001, Lo 1980, Lei 1994, Liu 1997, Parry 1997, Zenno 1998a, Wang 2000, Matsubara 2001, Gao 2005a, Low 2003, Liu 2007, Jawanda 2008a, Jawanda 2008b]
- FMN + NADPH -> FMNH2 + NADP+ (preference for NADPH over NADH, rate of reduction is 80 times faster with NADPH); Bacillus subtilis [Deller 2006]
- FMN + NADPH -> FMNH2 + NADP+ (reaction may be coupled with luciferase for bioluminescence); Vibrio harveyi [Li 2006a]
- FMN + NADPH -> ISW 1214. FMNH2 + NADP+; Bacillus subtilis [Zenno 1998a]
- FMN + NADPH <=> FMNH2 + NADP+; Vibrio harveyi, Shigella flexneri [Tu 2008, Vorontsov 2007]
- galactoflavin + NADPH -> reduced galactoflavin + NADP+; Entamoeba histolytica, Entamoeba histolytica NIH:200 [Lo 1980]
- lumiflavin + NADH + H+ -> reduced lumiflavin + NAD+ (14.1% activity compared to FMN); Bacillus subtilis [Takahashi 2009]
- menadione + NADH + H+ -> menadiol + NAD+ (19.0% activity compared to FMN); Bacillus subtilis [Takahashi 2009]
- methyl-4-nitrobenzoate + NADH + H+ -> ? + NAD+ (10.7% activity compared to FMN); Bacillus subtilis [Takahashi 2009]
- methylene blue + NADH + H+ -> reduced methylene blue + NAD+ (29.0% activity compared to FMN); Bacillus subtilis [Takahashi 2009]
- NADH + H+ + oxidized 2,6-dichlorophenolindophenol -> NAD+ + reduced 2,6-dichlorophenolindophenol (23.0% activity compared to FMN); Bacillus subtilis, Bacillus subtilis WU-S2B [Takahashi 2009]
- nitrofurantoin + NADH + H+ -> ? + NAD+ (10.1% activity compared to FMN); Bacillus subtilis [Takahashi 2009]
- nitrofurazone + NADH + H+ -> reduced nitrofurazone + NAD+ (13.5% activity compared to FMN); Bacillus subtilis [Takahashi 2009]
- nitrofurazone + NADPH + 4 H+ -> 5-(hydroxyamino)furan-2-carbaldehyde semicarbazone + NADP+ + H2O; Bacillus subtilis [Zenno 1998a]
- nitrofurazone + NADPH + 4 H+ -> ISW 1214. 5-(hydroxyamino)furan-2-carbaldehyde semicarbazone + NADP+ + H2O; Bacillus subtilis [Zenno 1998a]
- oxidized 2,6-dichlorophenolindophenol + NADPH + H+ -> reduced 2,6-dichlorophenolindophenol + NADP+; Homo sapiens [Yubisui 1987]
- oxidized methylene blue + NADPH + H+ -> reduced methylene blue + NADP+; Homo sapiens [Yubisui 1987]
- oxidized riboflavin + NADPH + H+ -> reduced riboflavin + NADP+; Homo sapiens [Cunningham 2000]
- oxidized riboflavin + NADPH + H+ -> reduced riboflavin + NADP+ (specific activity for the reduction of oxidized riboflavin, FMN and FAD is similar); Homo sapiens [Yubisui 1987]
- reduced 2-thioFMN + NAD+ <=> ?; Vibrio harveyi [Liu 1997]
- riboflavin + NAD(P)H -> reduced riboflavin + NADP+ (redox potential of the irreversible reductive half-reaction); Aliivibrio fischeri [Lei 2005]
- riboflavin + NAD(P)H <=> reduced riboflavin + NAD(P)+; Aliivibrio fischeri [Tu 2008]
- riboflavin + NADH + H+ -> reduced riboflavin + NAD+ (29.0% activity compared to FMN); Bacillus subtilis [Takahashi 2009]
- riboflavin + NADPH + H+ -> reduced riboflavin + NADP+; Escherichia coli [Campbell 2009]
- riboflavin + NADPH -> reduced riboflavin + NADP+ (i.e. FMN; product: i.e. FMNH2); Vibrio harveyi [Low 2003]
- riboflavin + NADPH -> reduced riboflavin + NADP+ (redox potential and equilibria in the reversible reductive half-reaction); Vibrio harveyi [Lei 2005]
- riboflavin + NADPH <=> reduced riboflavin + NADP+; Vibrio harveyi [Tu 2008]
- riboflavin-5-phosphate + NADH + H+ <=> reduced FMN + NAD+; Rhodococcus erythropolis, Rhodococcus erythropolis D1 [Matsubara 2001]

Cofactors:
- FR1 displays only 3% activity when NADH is added instead of NADPH; Trichomonas vaginalis [Leitsch 2014]
- NADPH is much more effective than NADH; Bacillus subtilis [Zenno 1998b]
- the nicotinamide ribose phosphate part of NAD(P)H plays a major role in binding to Fre, whereas the impact of adenosine phosphate part is negligible; Vibrio harveyi, Photorhabdus luminescens [Deeva 2019]
- 2-thio-FMN; Aliivibrio fischeri, Vibrio harveyi [Tang 2001, Liu 1997]
- FAD; Aliivibrio fischeri, Streptomyces viridifaciens [Tang 2001, Parry 1997]
- FMN; Aliivibrio fischeri, Vibrio harveyi, Bacillus subtilis, Escherichia coli, Shigella flexneri [Tang 2001, Tanner 1996, Zenno 1998a, Wang 2000, Gao 2005a, Li 2006a, Jawanda 2008b, Vorontsov 2007, Takahashi 2009]
- FMN (1 FMN bound per subunit of the dimeric enzyme); Aliivibrio fischeri, Vibrio harveyi [Lei 2005]
- FMN (contains one FMN cofactor per monomer, the FMN cofactor of FRPVh can be replaced by 2-thioFMN to yield a catalytically active reconstituted reductase); Aliivibrio fischeri, Vibrio harveyi [Tu 2008]
- FMN (contains one bound FMN cofactor per subunit); Vibrio harveyi [Jawanda 2008a]
- FMN (no cofactors are FAD and riboflavin); Vibrio harveyi [Liu 1997]
- FMN (noncovalently bound); Bacillus subtilis [Deller 2006]
- FMN (one molecule per monomer of enzyme. FMN is preferred over FAD); Sulfurisphaera tokodaii [Okai 2006]
- FMN (the presence of exogenously added FMN is necessary for activity); Cereibacter sphaeroides [Liu 2007]
- FMN (tightly associated to, two different FMN molecules are involved in the FMN reduction process: FMN tightly associated to the enzyme as prosthetic group and FMN as a substrate); Bacillus subtilis [Zenno 1998b]
- FMN (tightly bound); Vibrio harveyi [Lei 1994]
- NAD(P)H; Aliivibrio fischeri [Lei 2005, Tu 2008]
- NADH; Bacillus subtilis [Deller 2006, Takahashi 2009]
- NADH (prefers NADPH over NADH); Cereibacter sphaeroides [Liu 2007]
- NADH (without any chromophore like flavin, NADPH is inert); Rhodococcus erythropolis [Matsubara 2001]
- NADP+; Sulfurisphaera tokodaii, Corynebacterium crenatum, Trichomonas vaginalis, Streptococcus pneumoniae [Okai 2006, Man 2016, Leitsch 2014, Morozov 2018]
- NADPH; Bacillus subtilis, Vibrio harveyi, Escherichia coli, Shigella flexneri, Corynebacterium crenatum, Trichomonas vaginalis, Photorhabdus luminescens, Streptococcus pneumoniae [Zenno 1998a, Wang 2000, Gao 2005a, Lei 2005, Low 2003, Li 2006a, Deller 2006, Jawanda 2008a, Jawanda 2008b, Tu 2008, Vorontsov 2007, Takahashi 2009, Chung 2012, Haynes 2011, Kozmin 2010, Man 2016, Leitsch 2014, Deeva 2019, Morozov 2018]
- NADPH (20fold selectivity over NADH); Entamoeba histolytica [Lo 1980]
- NADPH (dependent on); Caenorhabditis elegans, Homo sapiens, Bacillus subtilis [Kwasnicka 2003, Zenno 1998b]
- NADPH (preferred cofactor); Cereibacter sphaeroides [Liu 2007]
- NADPH (the FMN reductase activity is highly specific for NADPH, and the activity with NADH is 10% of that with NADPH); Homo sapiens [Yubisui 1979]
- riboflavin; Aliivibrio fischeri [Tang 2001]

Metals and ions:
- Fe2+, Fe3+, Mg2+, and Ca2+ do not affect the enzyme activity; Homo sapiens [Yubisui 1979]
- CaCl2 (with 1 mM 84.5% activity); Bacillus subtilis [Takahashi 2009]
- Fe2+ (rFlaR NADP+ reductase activity is Fe2+-dependent, recombinant enzyme FlaR (rFlaR) binds Fe2+ and exhibits FAD-dependent NADP-reductase activity, which increases in the presence of excess Fe2+ and is inhibited by divalent-ion chelating agents); Streptococcus pneumoniae [Morozov 2018]
- FeCl2 (with 1 mM 90.0% activity); Bacillus subtilis [Takahashi 2009]
- MgCl2 (with 1 mM 92.6% activity); Bacillus subtilis [Takahashi 2009]
- MnCl2 (with 1 mM 97.0% activity); Bacillus subtilis [Takahashi 2009]
- NiCl2 (with 1 mM 86.6% activity); Bacillus subtilis [Takahashi 2009]
- ZnCl2 (with 1 mM 96.8% activity); Bacillus subtilis [Takahashi 2009]

Activators (+):
- enzyme coexpression with gene dcs-1 is induced by heat shock; Caenorhabditis elegans, Homo sapiens [Kwasnicka 2003]
- cysteine (recombinant enzyme FlaR (rFlaR) FAD-dependent NADP-reductase is activated in the presence of cysteine, cysteine significantly stimulates rFlaR NADP+-reductase activity); Streptococcus pneumoniae [Morozov 2018]
- NADH; Escherichia coli, Bacillus subtilis [Campbell 2009, Takahashi 2009]
- NADPH; Escherichia coli [Campbell 2009]
- NADPH (about double activity compared to NADH); Bacillus subtilis [Takahashi 2009]

Inhibitors (-):
- recombinant enzyme FlaR (rFlaR) FAD-dependent NADP-reductase activity is inhibited by divalent-chelating agents. Salicylate does not inhibit NADPH production by rFlaR; Streptococcus pneumoniae [Morozov 2018]
- with 1 mM ethylenediaminetetraacetic acid 99.8% activity, with 1 mM 2,2'-bipyridyl 81.8% activity; Bacillus subtilis [Takahashi 2009]
- 1,10-phenanthroline; Homo sapiens [Yubisui 1979]
- 2,3-diphosphoglycerate; Homo sapiens [Yubisui 1979]
- 5,5'-dithiobis(2-nitrobenzoic acid) (with 0.1 mM 28.8% activity); Bacillus subtilis [Takahashi 2009]
- 7-hydroxycoumarin; Rhodococcus erythropolis [Matsubara 2001]
- acrinol; Homo sapiens [Yubisui 1979]
- Ag+; Rhodococcus erythropolis [Matsubara 2001]
- AgNO3 (with 1 mM 1.05% activity); Bacillus subtilis [Takahashi 2009]
- Amaranth (the presence of 50 mM amaranth reduces the NADPH oxidation rate 2.6fold); Shigella flexneri [Vorontsov 2007]
- Bathocuproine sulfonate; Homo sapiens [Yubisui 1979]
- Cibacron Marine (azo dye, competitive to NADPH and FMN); Bacillus subtilis [Deller 2006]
- citrate; Streptococcus pneumoniae [Morozov 2018]
- Cu2+; Homo sapiens, Rhodococcus erythropolis [Yubisui 1979, Matsubara 2001]
- CuCl2 (with 1 mM 11.2% activity); Bacillus subtilis [Takahashi 2009]
- EDTA; Streptococcus pneumoniae [Morozov 2018]
- Hg+; Rhodococcus erythropolis [Matsubara 2001]
- HgCl2; Homo sapiens [Yubisui 1979]
- HgCl2 (with 1 mM 0.77% activity); Bacillus subtilis [Takahashi 2009]
- lumichrome (competitive inhibitor against FMN and a mixed inhibitor of NADPH); Homo sapiens [Cunningham 2000]
- mesobiliverdin XIIIa (competitive kinetics with FMN and mixed inhibition kinetics with NADPH); Homo sapiens [Cunningham 2000]
- N-ethylmaleimide (with 1 mM 16.3% activity); Bacillus subtilis [Takahashi 2009]
- NADP+; Escherichia coli [Gao 2005a]
- NADP+ (0.1 mM, about 50% inhibition at no inhibition by NAD+ at pH 7.5, 12% inhibition at pH 4.8); Homo sapiens [Yubisui 1979]
- NADPH; Escherichia coli [Gao 2005a]
- NEM (when the enzyme is preincubated with NEM and NADH in the absence of FMN); Rhodococcus erythropolis [Matsubara 2001]
- nitrilotriacetic acid (NTA); Streptococcus pneumoniae [Morozov 2018]
- p-chloromercuribenzoic acid; Rhodococcus erythropolis [Matsubara 2001]
- p-chloromercuribenzoic acid (with 1 mM 15.6% activity); Bacillus subtilis [Takahashi 2009]
- PCMB; Homo sapiens [Yubisui 1979]
- Ponceau BS (the presence of 50 mM Ponceau BS reduces the NADPH oxidation rate 3.7fold); Shigella flexneri [Vorontsov 2007]
- proflavin hemisulfate; Homo sapiens [Yubisui 1979]
- riboflavin (FR1 inhibition by possibly either by the semiquinone or the fully reduced form); Trichomonas vaginalis [Leitsch 2014]
- SeO32-; Homo sapiens [Yubisui 1979]
- Zn2+; Homo sapiens [Yubisui 1979]

References:
[Yubisui 1979] Yubisui, T.; Matsuki, T.; Takeshita, M.; Yoneyama, Y. Characterization of the purified NADPH-flavin reductase of human erythrocytes (1979), J. Biochem., 85, 719-728.
[Tang 2001] Tang, C.K.; Jeffers, C.E.; Nichols, J.C.; Tu, S.C. Flavin specificity and subunit interaction of Vibrio fischeri general NAD(P)H-flavin oxidoreductase FRG/FRase I (2001), Arch. Biochem. Biophys., 392, 110-116.
[Lo 1980] Lo, H.S.; Reeves, R.E. Purification and properties of NADPH: flavin oxidoreductase from Entamoeba histolytica (1980), Mol. Biochem. Parasitol., 2, 23-30.
[Lei 1994] Lei, B.; Liu, M.; Huang, S.; Tu, S.C. Vibrio harveyi NADPH-flavin oxidoreductase: cloning, sequencing and overexpression of the gene and purification and characterization of the cloned enzyme (1994), J. Bacteriol., 176, 3552-3558.
[Mack 1995] Mack, C.P.; Hultquist, D.E.; Shlafer, M. Myocardial flavin reductase and riboflavin: a potential role in decreasing reoxygenation injury (1995), Biochem. Biophys. Res. Commun., 212, 35-40.
[Tanner 1996] Tanner, J.J.; Lei, B.; Tu, S.C.; Krause, K.L. Flavin reductase P: structure of a dimeric enzyme that reduces flavin (1996), Biochemistry, 35, 13531-13539.
[Liu 1997] Liu, M.; Lei, B.; Ding, Q.; Lee, J.C.; Tu, S.C. Vibrio harveyi NADPH:FMN oxidoreductase: preparation and characterization of the apoenzyme and monomer-dimer equilibrium (1997), Arch. Biochem. Biophys., 337, 89-95.
[Parry 1997] Parry, R.J.; Li, W. An NADPH:FAD oxidoreductase from the valanimycin producer, Streptomyces viridifaciens. Cloning analysis, and overexpression (1997), J. Biol. Chem., 272, 23303-23311.
[Zenno 1998a] Zenno, S.; Kobori, T.; Tanokura, M.; Saigo, K. Purification and characterization of NfrA1, a Bacillus subtilis nitro/flavin reductase capable of interacting with the bacterial luciferase (1998), Biosci. Biotechnol. Biochem., 62, 1978-1987.
[Wang 2000] Wang, H.; Lei, B.; Tu, S.C. Vibrio harveyi NADPH-FMN oxidoreductase Arg203 as a critical residue for NADPH recognition and binding (2000), Biochemistry, 39, 7813-7819.
[Matsubara 2001] Matsubara, T.; Ohshiro, T.; Nishina, Y.; Izumi, Y. Purification, characterization, and overexpression of flavin reductase involved in dibenzothiophene desulfurization by Rhodococcus erythropolis D-1 (2001), Appl. Environ. Microbiol., 67, 1179-1184.
[Gao 2005a] Gao, B.; Ellis, H.R. Altered mechanism of the alkanesulfonate FMN reductase with the monooxygenase enzyme (2005), Biochem. Biophys. Res. Commun., 331, 1137-1145.
[Lei 2005] Lei, B.; Wang, H.; Yu, Y.; Tu, S.C. Redox potential and equilibria in the reductive half-reaction of Vibrio harveyi NADPH-FMN oxidoreductase (2005), Biochemistry, 44, 261-267.
[Kwasnicka 2003] Kwasnicka, D.A.; Krakowiak, A.; Thacker, C.; Brenner, C.; Vincent, S.R. Coordinate expression of NADPH-dependent flavin reductase, Fre-1, and Hint-related 7meGMP-directed hydrolase, DCS-1 (2003), J. Biol. Chem., 278, 39051-39058.
[Low 2003] Low, J.C.; Tu, S.C. Energy transfer evidence for in vitro and in vivo complexes of Vibrio harveyi flavin reductase P and luciferase (2003), Photochem. Photobiol., 77, 446-452.
[Gao 2005b] Gao, B.; Bertrand, A.; Boles, W.H.; Ellis, H.R.; Mallett, T.C. Crystallization and preliminary X-ray crystallographic studies of the alkanesulfonate FMN reductase from Escherichia coli (2005), Acta Crystallogr. Sect. F, F61, 837-840.
[Li 2006a] Li, X.; Tu, S.C. Activity coupling of Vibrio harveyi luciferase and flavin reductase (FRP): oxygen as a probe (2006), Arch. Biochem. Biophys., 454, 26-31.
[Li 2006b] Li, X.; Chow, D.C.; Tu, S.C. Thermodynamic analysis of the binding of oxidized and reduced FMN cofactor to Vibrio harveyi NADPH-FMN oxidoreductase FRP apoenzyme (2006), Biochemistry, 45, 14781-14787.
[Deller 2006] Deller, S.; Sollner, S.; Trenker-El-Toukhy, R.; Jelesarov, I.; Guebitz, G.M.; Macheroux, P. Characterization of a thermostable NADPH:FMN oxidoreductase from the mesophilic bacterium Bacillus subtilis (2006), Biochemistry, 45, 7083-7091.
[Okai 2006] Okai, M.; Kudo, N.; Lee, W.C.; Kamo, M.; Nagata, K.; Tanokura, M. Crystal structures of the short-chain flavin reductase HpaC from Sulfolobus tokodaii strain 7 in its three states: NAD(P)(+)-free, NAD(+)-bound, and NADP(+)-bound (2006), Biochemistry, 45, 5103-5110.
[Liu 2007] Liu, G.; Zhou, J.; Lv, H.; Xiang, X.; Wang, J.; Zhou, M.; Qv, Y. Azoreductase from Rhodobacter sphaeroides AS1.1737 is a flavodoxin that also functions as nitroreductase and flavin mononucleotide reductase (2007), Appl. Microbiol. Biotechnol., 76, 1271-1279.
[Jawanda 2008a] Jawanda, N.; Ebalunode, J.; Gribenko, A.; Briggs, J.; Lee, J.C.; Tu, S.C. A single-residue mutation destabilizes Vibrio harveyi flavin reductase FRP dimer (2008), Arch. Biochem. Biophys., 472, 51-57.
[Jawanda 2008b] Jawanda, N.; Ahmed, K.; Tu, S.C. Vibrio harveyi flavin reductase-luciferase fusion protein mimics a single-component bifunctional monooxygenase (2008), Biochemistry, 47, 368-377.
[Tu 2008] Tu, S.C. Activity coupling and complex formation between bacterial luciferase and flavin reductases (2008), Photochem. Photobiol. Sci., 7, 183-188.
[Vorontsov 2007] Vorontsov, I.I.; Minasov, G.; Brunzelle, J.S.; Shuvalova, L.; Kiryukhina, O.; Collart, F.R.; Anderson, W.F. Crystal structure of an apo form of Shigella flexneri ArsH protein with an NADPH-dependent FMN reductase activity (2007), Protein Sci., 16, 2483-2490.
[Campbell 2009] Campbell, Z.T.; Baldwin, T.O. Fre Is the Major Flavin Reductase Supporting Bioluminescence from Vibrio harveyi Luciferase in Escherichia coli (2009), J. Biol. Chem., 284, 8322-8328.
[Takahashi 2009] Takahashi, S.; Furuya, T.; Ishii, Y.; Kino, K.; Kirimura, K. Characterization of a flavin reductase from a thermophilic dibenzothiophene-desulfurizing bacterium, Bacillus subtilis WU-S2B (2009), J. Biosci. Bioeng., 107, 38-41.
[Chikuba 1994] Chikuba, K.; Yubisui, T.; Shirabe, K.; Takeshita, M. Cloning and nucleotide sequence of a cDNA of the human erythrocyte NADPH-flavin reductase (1994), Biochem. Biophys. Res. Commun., 198, 1170-1176.
[Yubisui 1987] Yubisui, T.; Tamura, M.; Takeshita, M. Characterization of a second form of NADPH-flavin reductase purified from human erythrocytes (1987), Biochem. Int., 15, 1-8.
[Shalloe 1996] Shalloe, F.; Elliott, G.; Ennis, O.; Mantle, T.J. Evidence that biliverdin-IX beta reductase and flavin reductase are identical (1996), Biochem. J., 316, 385-387.
[Cunningham 2000] Cunningham, O.; Gore, M.G.; Mantle, T.J. Initial-rate kinetics of the flavin reductase reaction catalysed by human biliverdin-IXbeta reductase (BVR-B) (2000), Biochem. J., 345, 393-399.
[Chung 2012] Chung, H.W.; Tu, S.C. Structure-function relationship of Vibrio harveyi NADPH-flavin oxidoreductase FRP: essential residues Lys167 and Arg15 for NADPH binding (2012), Biochemistry, 51, 4880-4887.
[Haynes 2011] Haynes, R.K.; Cheu, K.W.; Tang, M.M.; Chen, M.J.; Guo, Z.F.; Guo, Z.H.; Coghi, P.; Monti, D. Reactions of antimalarial peroxides with each of leucomethylene blue and dihydroflavins: flavin reductase and the cofactor model exemplified (2011), ChemMedChem, 6, 279-291.
[Kozmin 2010] Kozmin, S.G.; Wang, J.; Schaaper, R.M. Role for CysJ flavin reductase in molybdenum cofactor-dependent resistance of Escherichia coli to 6-N-hydroxylaminopurine (2010), J. Bacteriol., 192, 2026-2033.
[Zenno 1998b] Zenno, S.; Kobori, T.; Tanokura, M.; Saigo, K. Purification and characetrizatio of NfrA1, a Bacillus subtilis nitro/flavin reductase capable of interacting with the bacterial luciferase (1998), Biosci. Biotechnol. Biochem., 62, 1978-1987 .
[Man 2016] Man, Z.; Rao, Z.; Xu, M.; Guo, J.; Yang, T.; Zhang, X.; Xu, Z. Improvement of the intracellular environment for enhancing L-arginine production of Corynebacterium glutamicum by inactivation of H2O2-forming flavin reductases and optimization of ATP supply (2016), Metab. Eng., 38, 310-321 .
[Leitsch 2014] Leitsch, D.; Janssen, B.; Kolarich, D.; Johnson, P.; Duchene, M. Trichomonas vaginalis flavin reductase 1 and its role in metronidazole resistance (2014), Mol. Microbiol., 91, 198-208 .
[Mancuso 2021] Mancuso, C. Biliverdin reductase as a target in drug research and development Facts and hypotheses (2021), Free Radic. Biol. Med., 172, 521-529 .
[Li 2018] Li, Z.; Nesbitt, N.M.; Malone, L.E.; Gnatenko, D.V.; Wu, S.; Wang, D.; Zhu, W.; Girnun, G.D.; Bahou, W.F. Heme degradation enzyme biliverdin IXbeta reductase is required for stem cell glutamine metabolism (2018), Biochem. J., 475, 1211-1223 .
[Redzic 2021] Redzic, J.S.; Duff, M.R.; Blue, A.; Pitts, T.M.; Agarwal, P.; Eisenmesser, E.Z. Modulating enzyme function via dynamic allostery within biliverdin reductase B (2021), Front. Mol. Biosci., 8, 691208 .
[Duff 2020] Duff, M.R.; Redzic, J.S.; Ryan, L.P.; Paukovich, N.; Zhao, R.; Nix, J.C.; Pitts, T.M.; Agarwal, P.; Eisenmesser, E.Z. Structure, dynamics and function of the evolutionarily changing biliverdin reductase B family (2020), J. Biochem., 168, 191-202 .
[Paukovich 2018] Paukovich, N.; Xue, M.; Elder, J.R.; Redzic, J.S.; Blue, A.; Pike, H.; Miller, B.G.; Pitts, T.M.; Pollock, D.D.; Hansen, K.; DAlessandro, A.; Eisenmesser, E.Z. Biliverdin reductase B dynamics are coupled to coenzyme binding (2018), J. Mol. Biol., 430, 3234-3250 .
[Deeva 2019] Deeva, A.; Zykova, E.; Nemtseva, E.; Kratasyuk, V. Functional divergence between evolutionary-related LuxG and Fre oxidoreductases of luminous bacteria (2019), Proteins, 87, 723-729 .
[Morozov 2018] Morozov, G.; Porat, N.; Kushnir, T.; Najmuldeen, H.; Adawi, A.; Chalifa-Caspi, V.; Benisty, R.; Ohayon, A.; Liron, O.; Azriel, S.; Malka, I.; Dotan, S.; Portnoi, M.; Piotrowski, A.; Kafka, D.; Hajaj, B.; Fishilevich, T.; Shagan, M.; Tal, M.; Ellis, R. Flavin reductase contributes to pneumococcal virulence by protecting from oxidative stress and mediating adhesion and elicits protection against pneumococcal challenge (2018), Sci. Rep., 8, 314 .